A compound

Properties
  Formula: C12H15ClNO4PS2
  Exact mass: 366.9869
  Mol weight: 367.81

Classification
  Pesticides > Pesticides > Insecticides > Organophosphorus insecticides

The compound described above: Phosalone
KEGG compound C11028
Also called: Agria 1060 A

Cross-references
  CAS: 2310-17-0
  PubChem: 13211
  NIKKAJI: J2.146F
